One subsystem of Pseudomonas aeruginosa PA14 (BioModels MODEL2205090001), a genome-scale metabolic model of Pseudomonas aeruginosa UCBPP-PA14: 1 reaction and 1 gene.
The model assigns no subsystems; reactions are grouped by the KEGG pathway of their KEGG reaction, so a group may be only a fragment of its pathway.

reaction | equation | compartment | EC | gene rule | PMID
Tyrosine transaminase | 2-Oxoglutarate + L-Tyrosine <=> 3-(4-Hydroxyphenyl)pyruvate + L-Glutamate | cytosol | 2.6.1.1, 2.6.1.5, 2.6.1.57, 2.6.1.9 | PA14_23500 | -

Subsystem: Isoquinoline alkaloid biosynthesis